Curated chemical-gene interactions, Comparative Toxicogenomics Database
Organism: Homo sapiens

Effects on cell and tissue processes:
- the compound results in decreased cell population proliferation, in Breast, Epithelial Cells, Cell Line, Tumor (PMID 21936551)
- the compound results in decreased cell population proliferation, in Bone and Bones, Fibroblasts, Cell Line, Transformed (PMID 21936551)
- the compound results in decreased cell population proliferation, in HCT116 Cells (PMID 21936551)
- the compound results in increased histone H3 acetylation, in HCT116 Cells (PMID 21936551)

Compound: largazole (MeSH C527895)
